Ift122 (MGI:MGI:1932386)
GO-CAM causal activity model. Organism: Mus musculus.

Annotated activities:
- Ift122 acts causally upstream of or within receptor clustering (part of smoothened signaling pathway; occurs in cilium; occurs in fibroblast) [genetic interaction: PMID 22689656]
- Ift122 acts causally upstream of or within negative regulation of epithelial cell proliferation [mutant phenotype: PMID 21703454]
- Ift122 acts causally upstream of or within cilium assembly (occurs in neural tube) [genetic interaction: PMID 22689656]
- Ift122 acts causally upstream of or within embryonic digit morphogenesis [mutant phenotype: PMID 15755804]
- Ift122 has no recorded molecular function [no data found: GO_REF:0000015]
- Ift122 acts causally upstream of or within non-motile cilium assembly (occurs in keratinocyte) [mutant phenotype: PMID 21703454]
- Ift122 acts causally upstream of or within smoothened signaling pathway (part of dorsal/ventral neural tube patterning; occurs in neural tube) [genetic interaction: PMID 22689656]
- Ift122 acts causally upstream of or within dorsal/ventral pattern formation (occurs in future spinal cord) [mutant phenotype: PMID 15755804]
- Ift122 acts causally upstream of or within protein localization to cilium [sequence orthology: GO_REF:0000008]
- Ift122 acts causally upstream of or within dorsal/ventral pattern formation (occurs in neural tube) [genetic interaction: PMID 21552265]
Other statements:
- Ift122 (located in cytoplasm) [sequence similarity: PMID 11242542]
- Ift122 (part of intraciliary transport particle A (part of fibroblast)) [direct assay: PMID 20889716]